SynGO synapse annotation of Slc6a11
Organism: Rattus norvegicus
Type: Gene Ontology causal activity model
Rationale: The paper quantitatively describes the distribution of GAT-1 and GAT-3 at the rat cortex using pre-embedding peroxidase labeling and postimbedding immunogold labeling. Figure 3: electron microscopy images of peroxidase-based immunoreactivity in preembedded material of cortical layers 2-3. In figure 3e axonal labeling is evident. Figure 3H quantifies the fraction of profiles where immunoreactivity was observed in axons or dendrites. Figure 4h-n expands this analysis . In h-m example images of immunoreactivity in axon terminals, perisynaptic astrocytic processes and post-synaptic elements are shown. In figure 4n a quantification of fraction of profiles where immunoreactivity was observed in the above-mentioned cellular compartments, with a further division into symmetric and asymmetric synapses. Table 1 presents the density of GAT-3 gold particles (following post-embedding immunogold EM) associated with the plasma membrane of axon terminals of symmetric synapses. Here, a quantification of the background is also given (immunogold labeling of the nuclear compartment), to demonstrate specificity of the labeling. Figure 5f-i present the analysis of post-embedding immunogold EM profiles where membrane-associated particles were visualized, and quantifies the distance from the active-zone. Taken together, the data supports a presynaptic localization of GAT-3 at the plasma membrane and membranous cellular compartments in the pre synapse. 1/7/2017 Pim - Based on the known transmembrane topology of the protein, the "integral component of ... membrane" term was chosen.. Experimental description: 'A quantitative analysis of cellular and synaptic localization of GAT-1 and GAT-3 in rat neocortex'. 'Animals and tissue preparation Adult male albino rats (200-225 g; n = 7; Sprague-Dawley, Charles River, Milan, Italy) were used.'

Annotated activities:
1. activity of Slc6a11 [PMID 24368619]
   occurs in: presynaptic membrane (part of GABA-ergic synapse (part of cerebral cortex)) [PMID 24368619]

Gene products: Slc6a11